Curated chemical-gene interactions, Comparative Toxicogenomics Database
Organism: Rodentia

Effects on cell and tissue processes:
- the compound results in decreased histamine secretion mediated by immunoglobulin, in Mast Cells (PMID 11291777)

Compound: mizolastine (MeSH C076170)
